Pathway figure: Revisiting the Role of Autophagy in Cardiac Differentiation: A Comprehensive Review of Interplay with Other Signaling Pathways
Paper: Revisiting the Role of Autophagy in Cardiac Differentiation: A Comprehensive Review of Interplay with Other Signaling Pathways. Mina Kolahdouzmohammadi, et al. Genes (Basel). 2023 Jul;14(7):1328. PMC10378789, F2
Candidate Homo sapiens genes, from OCR of the figure and alias matching: PDK1, ATG13, MTOR, ULK1, BCL2, ATG14, ATG4B, ATG7, ATG3, C6, ATG12, ATG10, ATG5, ATG16L1

Caption: Autophagy modulators. Chemical inhibitors/inducers of the autophagy pathway and their targets.
